Glycine biosynthesis in Neisseria gonorrhoeae

Class: Amino-acid biosynthesis

Sub-pathway: glycine from L-serine
Step 1 of 1: Serine hydroxymethyltransferase, gene glyA, UniProt Q9XB01, EC 2.1.2.1
  (6R)-5,10-methylene-5,6,7,8-tetrahydrofolate + glycine + H2O = (6S)-5,6,7,8-tetrahydrofolate + L-serine [RHEA:15481]
  Cofactors: pyridoxal 5'-phosphate
  Location: Cytoplasm
  Evidence for the pathway: by sequence model
